Organism: Comamonadaceae
Source: RegPrecise 3
Regulator type: Transcription factor
Regulation mode: activator (repressor)
Genomes: Acidovorax sp. JS42 (4 genes); Polaromonas sp. JS666 (2 genes); Polaromonas naphthalenivorans CJ2 (2 genes); Delftia acidovorans SPH-1 (2 genes); Comamonas testosteroni KF-1 (2 genes); Variovorax paradoxus S110 (2 genes)
Most common sites: TAAGGTAAAAATTACCTTT, AATGGTAGTTATGACCATA, TATGGTCATAACTACCATT, AAAGGTAATTTTTACCTTA, TACGGTTCATTTTACCCAT, AAGAGTCTTTTTGACTACT

Regulated gene orthologs, most conserved first:
- hmp (Flavohemoprotein (Hemoglobin-like protein) (Flavohemoglobin) (Nitric oxide dioxygenase) (EC 1.14.12.17)): 6 of 6 genomes (Ajs_1895, Bpro_3408, Pnap_1304, Daci_1079, CtesDRAFT_3302, Vapar_6324)
- norR (anaerobic nitric oxide reductase transcription regulator, Fis family): 5 of 6 genomes (Bpro_3407, Pnap_1305, Daci_1078, CtesDRAFT_3303, Vapar_6323)
- norR2 (anaerobic nitric oxide reductase transcription regulator, Fis family): 1 of 6 genomes (Ajs_0093)
- norB (Nitric-oxide reductase (EC 1.7.99.7), quinol-dependent): 1 of 6 genomes (Ajs_0092)

Regulog: NorR - Comamonadaceae
Biological process: Nitrosative stress response
Effector: Nitric oxide
Regulator family: Fis
